TSPAN12 (Homo sapiens): relations recorded in Comparative Toxicogenomics Database
Pathway Commons computed the links between genes from records about chemicals. Many just mean that two genes share a chemical or a treatment in the cited papers.

TSPAN12 has its expression controlled by NOG [PMID 27188386]; PIK3CA [PMID 20453058].
TSPAN12 is affected by 1,1,1-Trichloro-2-(o-chlorophenyl)-2-(p-chlorophenyl)ethane [PMID 19371625]; 17beta-estradiol [PMID 20660070, 23019147, 31614463, 32145629]; Arsenic [PMID 25304211]; N(alpha)-methyl-L-tryptophan [PMID 31054353]; Polystyrenes [PMID 25102311]; Resveratrol [PMID 19371625]; aristolochic acid A [PMID 33212167]; arsenite(3-) [PMID 23974009]; bisphenol A [PMID 19371625, 29275510, 31601247, 32145629, 34585602]; butanal [PMID 26079696]; cadmium dichloride [PMID 25596134]; chloroacetaldehyde [PMID 25596134]; cidofovir anhydrous [PMID 25596134]; cisplatin [PMID 25596134]; clodronic acid [PMID 25596134]; cobalt dichloride [PMID 19320972, 24386269]; cyclosporin A [PMID 20106945, 25596134]; dioxygen [PMID 25596134]; disodium selenite [PMID 18175754]; dorsomorphin [PMID 27188386]; ethyl methanesulfonate [PMID 23649840]; folic acid [PMID 21867686]; genistein [PMID 19371625]; ifosfamide [PMID 25596134]; methylarsonous acid [PMID 23487506].
TSPAN12 is affected by nickel atom [PMID 25583101]; paracetamol [PMID 22230336]; pentanal [PMID 26079696]; polychlorobiphenyl [PMID 21334430]; potassium chromate [PMID 22714537]; progesterone [PMID 20660070]; sodium arsenite [PMID 34032870]; trichostatin A [PMID 26272509, 27188386]; urethane [PMID 28818685]; valproic acid [PMID 23179753, 25979313]; zearalenone [PMID 19371625].